Insights into 4E-BP1 and p53 mediated regulation of accelerated cell senescence
Insights into 4E-BP1 and p53 mediated regulation of accelerated cell senescence. Suzan K. Chao, et al. Oncotarget. 2011 Feb;2(1-2):89-98. PMC3248149, F3

Growth factors or hormones can stimulate phosphatidylinositol 3-kinase (PI3K) signaling. Additionally, PTEN is commonly mutated in cancer, causing increased Akt activity and signaling through mTORC1. Activation of PI3K activates Akt, which can phosphorylate TSC2 leading to the inactivation of the TSC1/2 inhibitor complex. Released from inhibition, Rheb can then activate mTORC1. Activated mTORC1 phosphorylates its downstream substrates p70S6k and 4E-BP1. Phosphorylation of p70S6k results in phosphorylation of rpS6. mTORC1 phosphorylation of 4E-BP1 releases 4E-BP1 from eIF4E on the 5' cap of mRNA, and enhances cap-dependent translation. 4E-BP1 inhibits translation of Gas2, which increases the stability of p53 by binding m-calpain and inhibiting its protease activity towards p53. Genotoxic stress activates p53, which induces the transcription and expression of SESNs (SESN1 and SESN2). SESN phosphorylates and forms a complex with AMPK and TSC2 that results in the phosphorylation of TSC2, eventually leading to activation of mTORC1 and its substrates 4E-BP1 and p70S6k.

Automatic matches of the figure's words to Homo sapiens gene names (unchecked): MDM2, PTEN, TSC2, TSC1, GAS2, RHEB, RPS6, EIF4E
